Relations of Homo sapiens CTTN in PhosphoSitePlus, through Pathway Commons

CTTN has its phosphorylation controlled by ABL1 [PMID 9748248, 15056655, 15561106, 20736484, 20861316, 24188565 and 5 more]; ATM [PMID 17287340, 18212344, 20044836, 21983960, 23312004, 24275569 and 6 more]; CDK1 [PMID 10537323, 15302935, 15570572, 16674116, 16964243, 17287340 and 71 more]; CDK2 [PMID 10537323, 15302935, 15570572, 16674116, 16964243, 17287340 and 71 more]; CHEK1 [PMID 19038333, 20363754, 21851590, 22496350, 24275569, 24719451 and 4 more]; FYN [PMID 9748248, 12522270, 12601080, 15056655, 15561106, 15570572 and 76 more]; MAPK1 [PMID 10537323, 15302935, 15570572, 16674116, 16964243, 17016520 and 94 more]; MAPK3 [PMID 10537323, 15302935, 15570572, 16674116, 16964243, 17016520 and 94 more]; PAK1 [PMID 9683637, 10537323, 12453877, 15302935, 15570572, 16674116 and 99 more]; PRKAA1 [PMID 15302935, 15570572, 16674116, 16964243, 17287340, 17494752 and 59 more]; PRKCD [PMID 10537323, 15302935, 15570572, 16674116, 16964243, 17287340 and 71 more]; PRKCI [PMID 19362540, 20068231, 21406692, 21712546, 21983960, 22424773 and 10 more]; PRKD1 [PMID 19038333, 20363754, 21851590, 22496350, 24275569, 24719451 and 5 more]; PRKD2 [PMID 19038333, 20363754, 21851590, 22496350, 24275569, 24719451 and 4 more]; PRKD3 [PMID 19038333, 20363754, 21851590, 22496350, 24275569, 24719451 and 4 more]; PTK2B [PMID 9748248, 12522270, 15056655, 15561106, 15570572, 16497976 and 65 more]; SRC [PMID 9748248, 15056655, 15561106, 16212419, 18180459, 18698806 and 25 more]; SYK [PMID 9748248, 12522270, 15056655, 15570572, 16497976, 17016520 and 61 more].